Curated chemical-gene interactions, Comparative Toxicogenomics Database
Organism: Homo sapiens

The compound analog results in increased phosphorylation of protein:
- AKT1, MAPK1, MAPK3, MAPK8, MTOR, RAF1, RELA, RPS6KB1 (PMID 32156566)

The compound analog results in increased expression of protein:
- PPARA, PPARGC1A (PMID 32156566)

Interactions in context:
- SCH772984 inhibits the reaction [the compound analog results in increased phosphorylation of MAPK1 protein] (PMID 32156566)
- SCH772984 inhibits the reaction [the compound analog results in increased phosphorylation of MAPK3 protein] (PMID 32156566)
- Sirolimus inhibits the reaction [the compound analog results in increased phosphorylation of MTOR protein] (PMID 32156566)
- SCH772984 inhibits the reaction [the compound analog results in increased phosphorylation of RELA protein] (PMID 32156566)
- Sirolimus inhibits the reaction [the compound analog results in increased phosphorylation of RELA protein] (PMID 32156566)

Effects on cell and tissue processes:
- the compound analog results in increased viral DNA genome replication, in Hep G2 Cells (PMID 32156566)
- the compound analog results in increased viral transcription, in Hep G2 Cells (PMID 32156566)

Compound: 3,4,5-tri-O-(E)-caffeoylquinic acid (MeSH C500584)
